MNXR202498: phospholipid-hydroperoxide glutathione peroxidase

Reaction: glutathione disulfide (MNXM1371191) + (12S)-hydroxy-(5Z,8Z,10E,14Z,17Z)-eicosapentaenoate (MNXM33312) + H2O (WATER) = (12S)-hydroperoxy-(5Z,8Z,10E,14Z,17Z)-eicosapentaenoate (MNXM33226) + 2 glutathione (MNXM490899)
Mass and charge balanced.
Compounds:
- glutathione disulfide (MNXM1371191; chebi:58297), C20H30N6O12S2, charge -2, SMILES [NH3+][C@@H](CCC(=O)N[C@@H](CSSC[C@H](NC(=O)CC[C@H]([NH3+])C(=O)[O-])C(=O)NCC(=O)[O-])C(=O)NCC(=O)[O-])C(=O)[O-]
- (12S)-hydroxy-(5Z,8Z,10E,14Z,17Z)-eicosapentaenoate (MNXM33312; chebi:195401), C20H29O3, charge -1, SMILES CC/C=C\C/C=C\C[C@H](O)/C=C/C=C\C/C=C\CCCC(=O)[O-]
- H2O (WATER; mnx:WATER), H2O, charge 0, SMILES [H]O[H]
- (12S)-hydroperoxy-(5Z,8Z,10E,14Z,17Z)-eicosapentaenoate (MNXM33226; chebi:90772), C20H29O4, charge -1, SMILES CC/C=C\C/C=C\C[C@@H](/C=C/C=C\C/C=C\CCCC(=O)[O-])OO
- glutathione (MNXM490899; chebi:57925), C10H16N3O6S, charge -1, SMILES [NH3+][C@@H](CCC(=O)N[C@@H](CS)C(=O)NCC(=O)[O-])C(=O)[O-]
EC numbers: 1.11.1.12 (phospholipid-hydroperoxide glutathione peroxidase)

The same reaction in each source database:
- MetaCyc RXN-23476: 12(S)-HpEPE + 2 glutathione => 12(S)-HEPE + H2O + glutathione disulfide
- Rhea 76703: (12S)-hydroperoxy-(5Z,8Z,10E,14Z,17Z)-eicosapentaenoate + 2 glutathione = (12S)-hydroxy-(5Z,8Z,10E,14Z,17Z)-eicosapentaenoate + glutathione disulfide + H2O
